A compound

## Properties
* Formula: C17H20O3
* Exact mass: 272.1412
* Mol weight: 272.34

This compound is 2,2-Dimethyl-8-prenylchromene 6-carboxylic acid.
KEGG compound C09003

## Cross-references
* CAS: 151731-50-9
* PubChem: 11195
* ChEBI: 860
* KNApSAcK: C00002424
* NIKKAJI: J909.753H
